A KEGG BRITE hierarchy (part 2 of 2)

Ubiquitin ligases (E3)
      K10099 FBXO2, NFB42; F-box protein 2
      K10290 FBXO3; F-box protein 3
      K10291 FBXO4; F-box protein 4
      K10292 FBXO5, EMI1; F-box protein 5
      K10100 FBXO6; F-box protein 6
      K10293 FBXO7; F-box protein 7
      K10294 FBXO8; F-box protein 8
      K10295 FBXO9; F-box protein 9
      K10296 FBXO10; F-box protein 10
      K10297 FBXO11; F-box protein 11
      K10298 FBXO15; F-box protein 15
      K10299 FBXO16; F-box protein 16
      K10101 FBXO17, FBXO26; F-box protein 17
      K10300 FBH1, FBXO18; F-box DNA helicase 1 [EC:5.6.2.4]
      K06084 LMO7, FBXO20; F-box protein 20
      K10301 FBXO21; F-box protein 21
      K10302 FBXO22; F-box protein 22
      K10303 FBXO23, TSPAN17; F-box protein 23
      K10304 FBXO24; F-box protein 24
      K10305 FBXO25_32; F-box protein 25/32
      K10102 FBXO27; F-box protein 27
      K10306 FBXO28; F-box protein 28
      K10307 FBXO30; F-box protein 30
      K10308 FBXO31; F-box protein 31
      K10310 FBXO33; F-box protein 33
      K10311 FBXO34; F-box protein 34
      K10312 FBXO36; F-box protein 36
      K10313 FBXO38, MOKA; F-box protein 38
      K10314 FBXO39; F-box protein 39
      K10315 FBXO40; F-box protein 40
      K10316 FBXO41; F-box protein 41
      K10317 FBXO42; F-box protein 42
      K10318 FBXO43, EMI2; F-box protein 43
      K10103 FBXO44; F-box protein 44
      K10319 FBXO45; F-box protein 45
      K10320 FBXO46; F-box protein 46
      K10321 FBXO47; F-box protein 47
      K27313 FBXO48; F-box protein 48
      K12116 FKF1; flavin-binding kelch repeat F-box protein 1
      K14495 GID2, SLY1; F-box protein GID2
      K27314 SNE, SLY2; F-box protein SNE
      K12117 LKP2; LOV kelch protein 2
      K12115 ZTL; clock-associated PAS protein ZTL
      K28517 RMF; protein RMF
      K15070 MDM30; mitochondrial distribution and morphology protein 30
      K15071 RCY1, POF6; recyclin-1
      K15072 SAF1; SCF-associated factor 1
      K15073 UFO1; ubiquitin ligase complex F-box protein UFO1
  Cul2 complex
    Ring finger protein
      K03868 RBX1, ROC1; E3 ubiquitin-protein ligase RBX1 [EC:2.3.2.32]
    Cullin
      K03870 CUL2; cullin 2
    Adoptor protein
      K03872 ELOC, TCEB1; elongin-C
      K03873 ELOB, TCEB2; elongin-B
    Target recognizing subunit
      K03871 VHL; von Hippel-Lindau disease tumor supressor
      K10348 LRR1, PPIL5; LRR-repeat protein 1
      K25805 FEM1A_C; protein fem-1 homolog A/C
      K10349 FEM1B; protein fem-1 homolog B
      K25806 APPBP2; amyloid protein-binding protein 2
      K25807 KLHDC2; kelch domain-containing protein 2
      K25808 KLHDC3; kelch domain-containing protein 3
      K25809 KLHDC10; kelch domain-containing protein 10
      K10350 ZYG11; Zyg-11 protein
      K25207 ZSWIM8; zinc finger SWIM domain-containing protein 8
      K28155 PRAME; melanoma antigen preferentially expressed in tumors
  Cul3 complex
    Ring finger protein
      K03868 RBX1, ROC1; E3 ubiquitin-protein ligase RBX1 [EC:2.3.2.32]
    Cullin
      K03869 CUL3; cullin 3
    Adoptor and target recognizing subunit (BTB)
      K10442 KLHL1_4_5; kelch-like protein 1/4/5
      K10443 KLHL2_3; kelch-like protein 2/3
      K10444 KLHL6; kelch-like protein 6
      K10445 KLHL7; kelch-like protein 7
      K10446 KLHL8; kelch-like protein 8
      K10447 KLHL9_13; kelch-like protein 9/13
      K10448 KLHL10; kelch-like protein 10
      K10449 KLHL11; kelch-like protein 11
      K10450 KLHL12, C3IP1; kelch-like protein 12
      K10451 KLHL14; kelch-like protein 14
      K10452 KLHL15; kelch-like protein 15
      K10453 KLHL16, GAN; kelch-like protein 16 (gigaxonin)
      K10454 KLHL17; kelch-like protein 17 (actinfilin)
      K10455 KLHL18; kelch-like protein 18
      K10456 KLHL19, KEAP1, INRF2; kelch-like protein 19
      K10457 KLHL20, KLEIP; kelch-like protein 20
      K10458 KLHL21; kelch-like protein 21
      K10459 KLHL22, KELCHL; kelch-like protein 22
      K10460 KLHL23; kelch-like protein 23
      K10461 KLHL24_35; kelch-like protein 24/35
      K10462 KLHL25_37, ENC1, ENC2; kelch-like protein 25/37 (ectoderm-neural cortex protein)
      K10463 KLHL26; kelch-like protein 26
      K13956 IPP, KLHL27; actin-binding protein IPP
      K10464 KLHL28; kelch-like protein 28
      K10465 KLHL29, KBTBD9; kelch-like protein 29
      K10466 KLHL30; kelch-like protein 30
      K10467 KLHL31; kelch-like protein 31
      K10468 KLHL32; kelch-like protein 32
      K13957 KLHL33; kelch-like protein 33
      K10469 KLHL34; kelch-like protein 34
      K13958 KLHL36; kelch-like protein 36
      K13959 KLHL38; kelch-like protein 38
      K27973 KLHL42; kelch-like protein 42
      K10470 KBTBD2; kelch repeat and BTB domain-containing protein 2
      K10471 KBTBD3; kelch repeat and BTB domain-containing protein 3
      K10472 KBTBD4; kelch repeat and BTB domain-containing protein 4
      K10473 KBTBD5_10; kelch repeat and BTB domain-containing protein 5/10
      K10474 KBTBD6_7; kelch repeat and BTB domain-containing protein 6/7
      K10475 KBTBD8; kelch repeat and BTB domain-containing protein 8
      K10476 KBTBD11; kelch repeat and BTB domain-containing protein 11
      K21912 KBTBD12; kelch repeat and BTB domain-containing protein 12
      K21913 KBTBD13; kelch repeat and BTB domain-containing protein 13
      K10477 BTBD1_2; BTB/POZ domain-containing protein 1/2
      K10478 BTBD3_6; BTB/POZ domain-containing protein 3/6
      K10479 BTBD7; BTB/POZ domain-containing protein 7
      K10480 BTBD8; BTB/POZ domain-containing protein 8
      K10481 BTBD9; BTB/POZ domain-containing protein 9
      K10482 BTBD10; BTB/POZ domain-containing protein 10
      K10483 BTBD11; BTB/POZ domain-containing protein 11
      K10484 BTBD12, SLX4; structure-specific endonuclease subunit SLX4 (BTB/POZ domain-containing protein 12)
      K10485 BTBD13, GMCL1, GCL; BTB/POZ domain-containing protein 13 (germ cell-less protein-like 1)
      K10486 BTBD14; BTB/POZ domain-containing protein 14
      K10487 BTBD16; BTB/POZ domain-containing protein 16
      K10488 ZBTB1; zinc finger and BTB domain-containing protein 1
      K10489 ZBTB2; zinc finger and BTB domain-containing protein 2
      K10490 ZBTB3; zinc finger and BTB domain-containing protein 3
      K10491 ZBTB4; zinc finger and BTB domain-containing protein 4
      K10492 ZBTB5; zinc finger and BTB domain-containing protein 5
      K10493 ZBTB6; zinc finger and BTB domain-containing protein 6
      K10494 ZBTB7; zinc finger and BTB domain-containing protein 7
      K10495 ZBTB8; zinc finger and BTB domain-containing protein 8
      K10496 ZBTB9; zinc finger and BTB domain-containing protein 9
      K10497 ZBTB10, RINZF; zinc finger and BTB domain-containing protein 10
      K10498 ZBTB11; zinc finger and BTB domain-containing protein 11
      K10499 ZBTB12; zinc finger and BTB domain-containing protein 12
      K10055 ZBTB16, PLZF; zinc finger and BTB domain-containing protein 16
      K10500 ZBTB17, MIZ1; zinc finger and BTB domain-containing protein 17
      K10501 ZBTB20, HOF, DPZF; zinc finger and BTB domain-containing protein 20
      K10502 ZBTB22, BING1; zinc finger and BTB domain-containing protein 22
      K10503 ZBTB24, BIF1; zinc finger and BTB domain-containing protein 24
      K10504 ZBTB25; zinc finger and BTB domain-containing protein 25
      K10505 ZBTB26; zinc finger and BTB domain-containing protein 26
      K10506 ZBTB32, TZFP; zinc finger and BTB domain-containing protein 32
      K10507 ZBTB33, KAISO; zinc finger and BTB domain-containing protein 33
      K10508 ZBTB34; zinc finger and BTB domain-containing protein 34
      K10509 ZBTB37; zinc finger and BTB domain-containing protein 37
      K10510 ZBTB38; zinc finger and BTB domain-containing protein 38
      K10511 ZBTB39; zinc finger and BTB domain-containing protein 39
      K10512 ZBTB40; zinc finger and BTB domain-containing protein 40
      K10513 ZBTB41; zinc finger and BTB domain-containing protein 41
      K10514 ZBTB43; zinc finger and BTB domain-containing protein 43
      K10515 ZBTB44, BTBD15; zinc finger and BTB domain-containing protein 44
      K10516 ZBTB45; zinc finger and BTB domain-containing protein 45
      K10517 ZBTB46, BTBD4; zinc finger and BTB domain-containing protein 46
      K10518 ZBTB47; zinc finger and BTB domain-containing protein 47
      K10519 ZBTB48, HKR3; zinc finger and BTB domain-containing protein 48
      K10520 ABTB1, BPOZ; ankyrin repeat and BTB/POZ domain-containing protein 1
      K10521 ABTB2; ankyrin repeat and BTB/POZ domain-containing protein 2
      K07868 RHOBTB1_2; Rho-related BTB domain-containing protein 1/2
      K07869 RHOBTB3; Rho-related BTB domain-containing protein 3
      K15074 BACURD; BTB/POZ domain-containing adapter for CUL3-mediated RhoA degradation protein
      K21754 KCTD1_15; BTB/POZ domain-containing protein KCTD1/15
      K21914 KCTD2_5_17; BTB/POZ domain-containing protein KCTD2/5/17
      K21915 KCTD3; BTB/POZ domain-containing protein KCTD3
      K21916 KCTD6; BTB/POZ domain-containing protein KCTD6
      K21917 KCTD7_14; BTB/POZ domain-containing protein KCTD7/14
      K21918 KCTD8_12_16; BTB/POZ domain-containing protein KCTD8/12/16
      K21919 KCTD9; BTB/POZ domain-containing protein KCTD9
      K21920 KCTD11; BTB/POZ domain-containing protein KCTD11 [EC:2.3.2.27]
      K21921 KCTD18; BTB/POZ domain-containing protein KCTD18
      K21922 KCTD21; BTB/POZ domain-containing protein KCTD21
      K10522 DIABLO, SMAC; diablo
      K10523 SPOP; speckle-type POZ protein
      K23330 LZTR1; leucine-zipper-like transcriptional regulator 1
      K03876 MEL26; BTB domain ubiquitin protein ligase cofactor
      K14508 NPR1; regulatory protein NPR1
      K28592 ETO1; ethylene-overproduction protein 1 and related proteins
  Cul4 complex
    Ring finger protein
      K03868 RBX1, ROC1; E3 ubiquitin-protein ligase RBX1 [EC:2.3.2.32]
    Cullin
      K10609 CUL4; cullin 4
    Adoptor protein
      K10610 DDB1; DNA damage-binding protein 1
    Target recognizing subunit (DCAF)
      K10140 DDB2; DNA damage-binding protein 2
      K10570 ERCC8, CKN1, CSA; DNA excision repair protein ERCC-8
      K10571 DET1; de-etiolated-1
      K10143 RFWD2, COP1; E3 ubiquitin-protein ligase RFWD2 [EC:2.3.2.27]
      K11792 DDA1; DET1- and DDB1-associated protein 1
      K11793 CRBN; cereblon
      K11794 IFRG15; IFRG15 protein
      K11796 TRPC4AP; Trpc4-associated protein
      K11789 DCAF1, VPRBP; DDB1- and CUL4-associated factor 1 [EC:2.7.11.1]
      K11790 DTL, CDT2, DCAF2; denticleless
      K11799 DCAF4; DDB1- and CUL4-associated factor 4
      K11800 DCAF5, BCRP2; DDB1- and CUL4-associated factor 5
      K11795 DCAF6, IQWD1, NRIP, ARCAP; DDB1- and CUL4-associated factor 6
      K11805 DCAF7, HAN11; DDB1- and CUL4-associated factor 7
      K11804 DCAF8; DDB1- and CUL4-associated factor 8
      K11807 WDTC1, DCAF9; WD and tetratricopeptide repeats protein 1
      K11802 DCAF10; DDB1- and CUL4-associated factor 10
      K11801 DCAF11; DDB1- and CUL4-associated factor 11
      K11803 DCAF12; DDB1- and CUL4-associated factor 12
      K11806 DCAF13, WDSOF1; DDB1- and CUL4-associated factor 13
      K11797 PHIP, DCAF14; PH-interacting protein
      K11791 DCAF15; DDB1- and CUL4-associated factor 15
      K23626 DCAF16; DDB1- and CUL4-associated factor 16
      K23331 DCAF17; DDB1- and CUL4-associated factor 17
      K11798 BRWD1_3; bromodomain and WD repeat domain containing protein 1/3
      K22382 WDR26; WD repeat-containing protein 26
      K24752 WDR70; WD repeat-containing protein 70
      K24755 WDR76, CMR1; WD repeat-containing protein 76
  Cul5 complex
    Ring finger protein
      K10611 RBX2, ROC2, RNF7; RING-box protein 2
    Cullin
      K10612 CUL5; cullin 5
    Adoptor protein
      K03872 ELOC, TCEB1; elongin-C
      K03873 ELOB, TCEB2; elongin-B
    Target recognizing subunit
      K04701 CISH; cytokine inducible SH2-containing protein
      K04694 SOCS1, JAB; suppressor of cytokine signaling 1
      K04695 SOCS2, CIS2; suppressor of cytokine signaling 2
      K04696 SOCS3, CIS3; suppressor of cytokine signaling 3
      K04697 SOCS4; suppressor of cytokine signaling 4
      K04698 SOCS5; suppressor of cytokine signaling 5
      K04699 SOCS6_7; suppressor of cytokine signaling 6/7
      K10323 ASB1; ankyrin repeat and SOCS box protein 1
      K10324 ASB2; ankyrin repeat and SOCS box protein 2
      K10325 ASB3; ankyrin repeat and SOCS box protein 3
      K10326 ASB4; ankyrin repeat and SOCS box protein 4
      K10327 ASB5; ankyrin repeat and SOCS box protein 5
      K10328 ASB6; ankyrin repeat and SOCS box protein 6
      K10329 ASB7; ankyrin repeat and SOCS box protein 7
      K10330 ASB8; ankyrin repeat and SOCS box protein 8
      K10331 ASB9; ankyrin repeat and SOCS box protein 9
      K10332 ASB10; ankyrin repeat and SOCS box protein 10
      K10333 ASB11; ankyrin repeat and SOCS box protein 11
      K10334 ASB12; ankyrin repeat and SOCS box protein 12
      K10335 ASB13; ankyrin repeat and SOCS box protein 13
      K10336 ASB14; ankyrin repeat and SOCS box protein 14
      K10337 ASB15; ankyrin repeat and SOCS box protein 15
      K10338 ASB16; ankyrin repeat and SOCS box protein 16
      K10339 ASB17; ankyrin repeat and SOCS box protein 17
      K10340 ASB18; ankyrin repeat and SOCS box protein 18
      K10341 WSB1; WD repeat and SOCS box-containing protein 1
      K10342 WSB2; WD repeat and SOCS box-containing protein 2
      K10343 SPSB1_4, SSB1, SSB4; SPRY domain-containing SOCS box protein 1/4
      K10344 SPSB2, SSB2; SPRY domain-containing SOCS box protein 2
      K10345 SPSB3, SSB3; SPRY domain-containing SOCS box protein 3
      K07928 RAB40; Ras-related protein Rab-40
      K10347 LRRC41, MUF1; leucine-rich repeat-containing protein 41
      K23332 RSPRY1; RING finger and SPRY domain-containing protein 1
      K25208 ANKRD9; ankyrin repeat domain-containing protein 9
      K25810 KLHDC1; kelch domain-containing protein 1
  Cul7 complex
    Ring finger protein
      K03868 RBX1, ROC1; E3 ubiquitin-protein ligase RBX1 [EC:2.3.2.32]
    Cullin
      K10613 CUL7; cullin 7
    Adaptor protein
      K03094 SKP1, CBF3D; S-phase kinase-associated protein 1
    Target recognizing subunit
      K10264 FBXW8; F-box and WD-40 domain protein 8
  Cul8 complex
    Ring finger protein
      K03868 RBX1, ROC1; E3 ubiquitin-protein ligase RBX1 [EC:2.3.2.32]
    Cullin
      K26124 RTT101, CUL8; cullin 8
    Adaptor protein
      K26123 MMS1; E3 ubiquitin-protein ligase linker protein MMS1
    Target recognizing subunit
      K26122 MMS22; E3 ubiquitin-protein ligase substrate receptor MMS22
  Cul9 complex
    Ring finger protein
      K03868 RBX1, ROC1; E3 ubiquitin-protein ligase RBX1 [EC:2.3.2.32]
    Cullin
      K11970 CUL9, PARC; cullin 9
  APC/C
    Ring finger protein
      K03358 APC11, ANAPC11; anaphase-promoting complex subunit 11
    Cullin
      K03349 APC2, ANAPC2; anaphase-promoting complex subunit 2
    Target recognizing subunit
      K03363 CDC20; cell division cycle 20, cofactor of APC complex
      K03364 CDH1, FZR1; cell division cycle 20-like protein 1, cofactor of APC complex
      K12782 AMA1; meiosis-specific APC/C activator protein AMA1
    Other subunits
      K03348 APC1, ANAPC1; anaphase-promoting complex subunit 1
      K03350 APC3, CDC27; anaphase-promoting complex subunit 3
      K03351 APC4, ANAPC4; anaphase-promoting complex subunit 4
      K03352 APC5, ANAPC5; anaphase-promoting complex subunit 5
      K03353 APC6, CDC16; anaphase-promoting complex subunit 6
      K03354 APC7, ANAPC7; anaphase-promoting complex subunit 7
      K03355 APC8, CDC23; anaphase-promoting complex subunit 8
      K03356 APC9; anaphase-promoting complex subunit 9
      K03357 APC10, ANAPC10, DOC1; anaphase-promoting complex subunit 10
      K03359 APC12, CDC26; anaphase-promoting complex subunit 12
      K12456 APC13, ANAPC13; anaphase-promoting complex subunit 13
      K12416 SWM1, APC13; anaphase-promoting complex subunit SWM1
      K25228 APC15, ANAPC15; anaphase-promoting complex subunit 15
      K25229 APC16, ANAPC16; anaphase-promoting complex subunit 16
  BRCC complex
    K10605 BRCA1; breast cancer type 1 susceptibility protein [EC:2.3.2.27]
    K08775 BRCA2, FANCD1; breast cancer 2 susceptibility protein
    K11864 BRCC3, BRCC36; BRCA1/BRCA2-containing complex subunit 3 [EC:3.4.19.-]
    K10683 BARD1; BRCA1-associated RING domain protein 1
    K12173 BRE, BRCC45; BRCA1-A complex subunit BRE
    K04482 RAD51; DNA repair protein RAD51
  KPC complex
    K12169 KPC1, RNF123; Kip1 ubiquitination-promoting complex protein 1 [EC:2.3.2.27]
    K12174 KPC2, UBAC1; Kip1 ubiquitination-promoting complex protein 2
  LUBAC complex
    K20894 SHARPIN; shank-associated RH domain-interacting protein
    K10630 RBCK1, HOIL1; RanBP-type and C3HC4-type zinc finger-containing protein 1 [EC:2.3.2.31]
    K11974 RNF31, HOIP; E3 ubiquitin-protein ligase RNF31 [EC:2.3.2.31]
  CTLH complex
    K23333 RMND5; E3 ubiquitin-protein transferase RMND5 [EC:2.3.2.27]
    K23334 RANBP9_10, RANBPM; Ran-binding protein 9/10
    K23336 ARMC8; armadillo repeat-containing protein 8
    K23337 MKLN1; muskelin
    K18624 MAEA, EMP; macrophage erythroblast attacher
    K23335 GID4; glucose-induced degradation protein 4
    K23338 GID8; glucose-induced degradation protein 8
    K23339 YPEL5; protein yippee-like 5
    K22382 WDR26; WD repeat-containing protein 26
  ERAD complex
    K10636 AMFR, GP78; E3 ubiquitin-protein ligase AMFR [EC:2.3.2.36]
    K23340 TMUB; transmembrane and ubiquitin-like domain-containing protein
    K23341 ERLIN; erlin
  LMBR1L-GP78-UBAC2 complex
    K25215 LMBR1L; protein LMBR1L
    K10636 AMFR, GP78; E3 ubiquitin-protein ligase AMFR [EC:2.3.2.36]
    K25216 UBAC2; ubiquitin-associated domain-containing protein 2
  STUB1-CHIC2 complex
    K09561 STUB1, CHIP; STIP1 homology and U-box containing protein 1 [EC:2.3.2.27]
    K28185 CHIC2; cysteine-rich hydrophobic domain-containing protein 2
  SLX5-SLX8 complex
    K22645 SLX5; E3 ubiquitin-protein ligase complex SLX5-SLX8 subunit SLX5 [EC:2.3.2.27]
    K22646 SLX8; E3 ubiquitin-protein ligase complex SLX5-SLX8 subunit SLX8 [EC:2.3.2.27]
  Multi subunit type E3 associated proteins
    K17263 CAND1, TIP120A; cullin-associated NEDD8-dissociated protein 1
    K24172 CAND2, TIP120B; cullin-associated NEDD8-dissociated protein 2
    K22557 COMMD1, MURR1; COMM domain containing 1
    K22558 COMMD2; COMM domain containing 2
    K22559 COMMD3, BUP; COMM domain containing 3
    K22560 COMMD4; COMM domain containing 4
    K22561 COMMD5, HCARG; COMM domain containing 5
    K22562 COMMD6; COMM domain containing 6
    K22563 COMMD7; COMM domain containing 7
    K22564 COMMD8; COMM domain containing 8
    K22565 COMMD9; COMM domain containing 9
    K22566 COMMD10; COMM domain containing 10
    K23343 CCDC22; coiled-coil domain-containing protein 22
    K23344 DDRGK1; DDRGK domain-containing protein 1
    K23345 GLMN; glomulin
    K15046 IVNS1ABP, NS1BP; influenza virus NS1A-binding protein
    K24350 UBXN7; UBX domain-containing protein 7
    K26163 PACRG; parkin coregulated gene protein
    K26545 UBAP2; ubiquitin-associated protein 2
    K28518 UEVLD; ubiquitin-conjugating enzyme E2 variant 3
    K26546 Dlish; SH3 domain-containing protein Dlish
    K16240 SPA1_2; protein suppressor of PHYA-105 1 and protein SPA1-related 2
    K26557 SPA3_4; protein SPA1-related 3/4
    K27505 SAMBA; protein SAMBA

Deubiquitinating enzyme (DUB)
Ubiquitin-specific proteases (UBPs)
  UCH
    K05611 UCHL1; ubiquitin carboxyl-terminal hydrolase L1 [EC:3.4.19.12]
    K08588 BAP1, UCHL2; ubiquitin carboxyl-terminal hydrolase BAP1 [EC:3.4.19.12]
    K05609 UCHL3, YUH1; ubiquitin carboxyl-terminal hydrolase L3 [EC:3.4.19.12]
    K05610 UCHL5, UCH37; ubiquitin carboxyl-terminal hydrolase L5 [EC:3.4.19.12]
  UBP/USP
    K08601 CYLD, USLP2; ubiquitin carboxyl-terminal hydrolase CYLD [EC:3.4.19.12]
    K11832 USP1; ubiquitin carboxyl-terminal hydrolase 1 [EC:3.4.19.12]
    K11833 USP2; ubiquitin carboxyl-terminal hydrolase 2 [EC:3.4.19.12]
    K11986 USP3; ubiquitin carboxyl-terminal hydrolase 3 [EC:3.4.19.12]
    K11835 USP4_11, UBP12; ubiquitin carboxyl-terminal hydrolase 4/11 [EC:3.4.19.12]
    K11836 USP5_13, UBP14; ubiquitin carboxyl-terminal hydrolase 5/13 [EC:3.4.19.12]
    K11837 USP6_32; ubiquitin carboxyl-terminal hydrolase 6/32 [EC:3.4.19.12]
    K11838 USP7, UBP15; ubiquitin carboxyl-terminal hydrolase 7 [EC:3.4.19.12]
    K11839 USP8, UBP5; ubiquitin carboxyl-terminal hydrolase 8 [EC:3.4.19.12]
    K11840 USP9_24; ubiquitin carboxyl-terminal hydrolase 9/24 [EC:3.4.19.12]
    K11841 USP10, UBP3; ubiquitin carboxyl-terminal hydrolase 10 [EC:3.4.19.12]
    K11842 USP12_46; ubiquitin carboxyl-terminal hydrolase 12/46 [EC:3.4.19.12]
    K11843 USP14, UBP6; ubiquitin carboxyl-terminal hydrolase 14 [EC:3.4.19.12]
    K21343 USP15; ubiquitin carboxyl-terminal hydrolase 15 [EC:3.4.19.12]
    K11844 USP16_45; ubiquitin carboxyl-terminal hydrolase 16/45 [EC:3.4.19.12]
    K11845 USP17, DUB3; ubiquitin carboxyl-terminal hydrolase 17 [EC:3.4.19.12]
    K11846 USP18_41; ubiquitin carboxyl-terminal hydrolase 18/41 [EC:3.4.19.12]
    K11847 USP19; ubiquitin carboxyl-terminal hydrolase 19 [EC:3.4.19.12]
    K11848 USP20_33; ubiquitin carboxyl-terminal hydrolase 20/33 [EC:3.4.19.12]
    K21634 USP21; ubiquitin carboxyl-terminal hydrolase 21 [EC:3.4.19.12]
    K11366 USP22_27_51, UBP8; ubiquitin carboxyl-terminal hydrolase 22/27/51 [EC:3.4.19.12]
    K11849 USP25; ubiquitin carboxyl-terminal hydrolase 25 [EC:3.4.19.12]
    K11850 USP26_29_37; ubiquitin carboxyl-terminal hydrolase 26/29/37 [EC:3.4.19.12]
    K21122 USP28; ubiquitin carboxyl-terminal hydrolase 28 [EC:3.4.19.12]
    K11851 USP30; ubiquitin carboxyl-terminal hydrolase 30 [EC:3.4.19.12]
    K11852 USP31; ubiquitin carboxyl-terminal hydrolase 31 [EC:3.4.19.12]
    K11853 USP34; ubiquitin carboxyl-terminal hydrolase 34 [EC:3.4.19.12]
    K11854 USP35_38; ubiquitin carboxyl-terminal hydrolase 35/38 [EC:3.4.19.12]
    K11855 USP36_42; ubiquitin carboxyl-terminal hydrolase 36/42 [EC:3.4.19.12]
    K11869 USP40; ubiquitin carboxyl-terminal hydrolase 40 [EC:3.4.19.12]
    K11856 USP43; ubiquitin carboxyl-terminal hydrolase 43 [EC:3.4.19.12]
    K11834 USP44_49; ubiquitin carboxyl-terminal hydrolase 44/49 [EC:3.4.19.12]
    K11857 USP47; ubiquitin carboxyl-terminal hydrolase 47 [EC:3.4.19.12]
    K11858 USP48; ubiquitin carboxyl-terminal hydrolase 48 [EC:3.4.19.12]
    K28833 USP50; ubiquitin carboxyl-terminal hydrolase 50 [EC:3.4.19.12]
    K27920 USP54; ubiquitin carboxyl-terminal hydrolase 54 [EC:3.4.19.12]
    K11870 UBP1; ubiquitin carboxyl-terminal hydrolase 1 [EC:3.4.19.12]
    K11871 UBP7_11; ubiquitin carboxyl-terminal hydrolase 7/11 [EC:3.4.19.12]
    K11872 UBP9_13; ubiquitin carboxyl-terminal hydrolase 9/13 [EC:3.4.19.12]
    K11873 UBP10; ubiquitin carboxyl-terminal hydrolase 10 [EC:3.4.19.12]
    K11874 UBP16; ubiquitin carboxyl-terminal hydrolase 16 [EC:3.4.19.12]
  OTU
    K09602 OTUB1; ubiquitin thioesterase protein OTUB1 [EC:3.4.19.12]
    K09603 OTUB2; ubiquitin thioesterase protein OTUB2 [EC:3.4.19.12]
    K13717 OTUD3; OTU domain-containing protein 3 [EC:3.4.19.12]
    K12655 OTUD5, DUBA; OTU domain-containing protein 5 [EC:3.4.19.12]
    K18342 OTUD6; OTU domain-containing protein 6 [EC:3.4.19.12]
    K11860 OTUD7A_B; OTU domain-containing protein 7 [EC:3.4.19.12]
    K18343 OTULIN; ubiquitin thioesterase otulin [EC:3.4.19.12]
    K11859 TNFAIP3, A20, OTUD7C; tumor necrosis factor, alpha-induced protein 3 [EC:3.4.19.12]
    K11861 VCPIP1, VCIP135; deubiquitinating protein VCIP135 [EC:3.4.19.12]
    K11862 ZRANB1, TRABID; ubiquitin thioesterase ZRANB1 [EC:3.4.19.12]
  MJD
    K11863 ATXN3, MJD; ataxin-3 [EC:3.4.22.-]
    K15235 JOSD; josephin [EC:3.4.19.12]
  MINDY
    K01309 MINDY1_2; ubiquitin carboxyl-terminal hydrolase MINDY-1/2 [EC:3.4.19.12]
    K22647 MINDY3_4; ubiquitin carboxyl-terminal hydrolase MINDY-3/4 [EC:3.4.19.12]
  JAMM
    K11864 BRCC3, BRCC36; BRCA1/BRCA2-containing complex subunit 3 [EC:3.4.19.-]
    K11865 MYSM1; histone H2A deubiquitinase [EC:3.4.19.-]
    K24173 MPND; MPN domain-containing protein
    K03030 PSMD14, RPN11, POH1; 26S proteasome regulatory subunit N11
    K11866 STAMBP, AMSH; STAM-binding protein [EC:3.4.19.12]
    K11867 STAMBPL1; AMSH-like protease [EC:3.4.19.12]
  PPPDE
    K22763 DESI2, PPPDE1; deubiquitinase DESI2 [EC:3.4.19.12]
  ZUFSP
    K24134 ZUP1, ZUFSP; zinc finger-containing ubiquitin peptidase 1 [EC:3.4.19.12]
  BRISC complex
    K20799 FAM175B, ABRO1; BRISC complex subunit Abro1
    K20776 BABAM, NBA1, MERIT40; BRISC and BRCA1-A complex member 1
    K11864 BRCC3, BRCC36; BRCA1/BRCA2-containing complex subunit 3 [EC:3.4.19.-]
    K12173 BRE, BRCC45; BRCA1-A complex subunit BRE
UBL-specific proteases (ULPs)
  K08592 SENP1; sentrin-specific protease 1 [EC:3.4.22.68]
  K03345 SENP2, AXAM2; sentrin-specific protease 2 (axin associating molecule) [EC:3.4.22.68]
  K08593 SENP3; sentrin-specific protease 3 [EC:3.4.22.68]
  K08594 SENP5; sentrin-specific protease 5 [EC:3.4.22.68]
  K08595 SENP6; sentrin-specific protease 6 [EC:3.4.22.68]
  K08596 SENP7; sentrin-specific protease 7 [EC:3.4.22.68]
  K08597 SENP8, NEDP1, DEN1; sentrin-specific protease 8 [EC:3.4.22.68]
  K05609 UCHL3, YUH1; ubiquitin carboxyl-terminal hydrolase L3 [EC:3.4.19.12]
  K16287 ULP1C_D; ubiquitin-like-specific protease 1C/D [EC:3.4.22.68]
  K22762 DESI1, PPPDE2; desumoylating isopeptidase 1 [EC:3.4.-.-]
  K23008 USPL1; SUMO-specific isopeptidase USPL1 [EC:3.4.22.-]
  COP9 signalosome (CSN) complex
    K12175 GPS1, COPS1, CSN1; COP9 signalosome complex subunit 1
    K12176 COPS2, CSN2, TRIP15; COP9 signalosome complex subunit 2
    K12177 COPS3, CSN3; COP9 signalosome complex subunit 3
    K12178 COPS4, CSN4; COP9 signalosome complex subunit 4
    K09613 COPS5, CSN5; COP9 signalosome complex subunit 5 [EC:3.4.-.-]
    K12179 COPS6, CSN6; COP9 signalosome complex subunit 6
    K12180 COPS7, CSN7; COP9 signalosome complex subunit 7
    K12181 COPS8, CSN8; COP9 signalosome complex subunit 8
    K28062 COPS9, MYEOV2; COP9 signalosome complex subunit 9
    K24365 CSN9; COP9 signalosome complex subunit 9
    K24366 RRI2, CSN10; COP9 signalosome complex subunit 10
    K24367 PCI8, CSN11; COP9 signalosome complex subunit 11
    K24364 CSN12; COP9 signalosome complex subunit 12
    K24368 CSI1; COP9 signalosome-interactor 1

This hierarchy is Ubiquitin System.
KEGG BRITE hierarchy ko04121
